Kv4.2 subunit is the target of MAPK signaling pathway
Protein Kinase Modulation of Dendritic K+ Channels in Hippocampus Involves a Mitogen-Activated Protein Kinase Pathway. Li-Lian Yuan, et al. J Neurosci. 2002 Jun 15;22(12):4860-4868. PMC6757742, F7

Kv4.2 subunit is the target of MAPK signaling pathway. A, Schematic diagram of Kv4.2 subunit, showing six transmembrane domains and the intracellular N and C termini domains. Approximate locations of known ERK (*) and PKA (⋄) phosphorylation sites are highlighted. B, Our work suggests the following signal transduction pathways leading to Kv4.2 phosphorylation. PKA and PKC activation by neurotransmitters converge onto MAPK, which phosphorylates Kv4.2, resulting in changes in channel biophysical properties. PKA and PKC can also phosphorylate Kv4.2 directly without going through MAPK pathway, possibly serving as channel targeting mechanisms.

Candidate Homo sapiens genes, from OCR of the figure and alias matching: MAPK3, KCND2, MAPK14, MAPK1, MAPK8, MAPK11, MAPK9, MAPK10, MAPK13, MAPK12, ATP2A2, GRM2, GRM1, GRM3, PRKCA, PRKCB, PRKCD, PRKCE, PRKCG, PRKCH, PRKCI, PRKCQ, MAP2K2, MAP2K1, PLCB1, PLCE1, PLCB2, PLCB3, PLCB4, PLCD1, PLCG1, PLCG2, PLCD4, PLCZ1, PRKACB, PRKCZ, PLCD3, PRKAR1B, PRKAR2A, PRKAR2B, PRKD3, GRM4, GRM5, GRM6, GRM7, GRM8, PRKACA, ADCY8, ADCY9, ADCY4, ADCY10, ADCY2, ADCY3, ADCY5, ADCY1, ADCY7, ADCY6, PRKAR1A, PRKACG
